EFHB
Organism: Homo sapiens
Identifier: Q8N7U6
Protein name: EF-hand domain-containing family member B

Regulation collected from pathway and interaction resources:
1. AR (Androgen receptor) regulates transcription of EFHB [HTRIdb; PMID 20610535]
2. FOXP3 (Forkhead box protein P3) regulates transcription of EFHB [HTRIdb; PMID 20554955]

Intercellular roles and location: intracellular